One subsystem of iECD_1391, a genome-scale metabolic model of Escherichia coli BL21(DE3): 9 reactions and 8 genes.

1. 4 hydroxyphenylacetate 3 monooxygenase FADH2, EC 1.14.14.9
   4-Hydroxyphenylacetate + FADH2 + O2 -> 3-4-Dihydroxyphenylacetate + FAD + H2O  (cytosol)
   Genes: hpaB

2. 3 4 dihydroxyphenylacetate 2 3 dioxygenase, EC 1.13.11.15
   3-4-Dihydroxyphenylacetate + O2 -> 2-Hydroxy-5-carboxymethylmuconate-Semialdehyde + H+  (cytosol)
   Genes: hpaD

3. 4 carboxy 2 hydroxymuconate 6 semialdehyde dehydrogenase, EC 1.1.1.312, 1.2.1.60
   2-Hydroxy-5-carboxymethylmuconate-Semialdehyde + H2O + NAD+ -> 5-Carboxymethyl-2-hydroxymuconate + 2 H+ + NADH  (cytosol)
   Genes: hpaE

4. 5 carboxymethyl 2 hydroxymuconate delta isomerase, EC 5.3.3.10
   5-Carboxymethyl-2-hydroxymuconate -> 5-Carboxy-2-oxohept-3-enedioate  (cytosol)
   Genes: hpaF

5. 5 carboxy 2 oxohept 3 enedioate decarboxylation
   5-Carboxy-2-oxohept-3-enedioate + H+ -> 2-Hydroxyhepta-2-4-dienedioate + CO2  (cytosol)
   Genes: hpaG

6. 2hh24dd hydratase
   2-Hydroxyhepta-2-4-dienedioate + H2O -> 4-Hydroxy-2-ketopimelate  (cytosol)
   Genes: hpaH

7. 4h2kpi Lyase, EC 4.1.2.52
   4-Hydroxy-2-ketopimelate -> Pyruvate + Succinic semialdehyde  (cytosol)
   Genes: hpaI

8. FAD reductase, EC 1.5.1.37, 1.5.1.36, 1.5.1.45
   FAD + H+ + NADH -> FADH2 + NAD+  (cytosol)
   Genes: hpaC

9. 4 hydroxyphenylacetate 3 monooxygenase nadh, EC 1.14.14.9
   4-Hydroxyphenylacetate + H+ + NADH + O2 -> 3-4-Dihydroxyphenylacetate + H2O + NAD+  (cytosol)
   Genes: hpaC or hpaB

Subsystem: 4 hydroxyphenylacetate catabolism